PMEPA1: innate immunity interactions
Curated in InnateDB. Organism: Homo sapiens.

SP1 interacts with PMEPA1 (transcriptional regulation; PMEPA1 dna). chromatin immunoprecipitation assay, epithelial cell, cervical cancer cell line, PMID 27625141